Matrix Metalloproteinase Inhibitors
Homo sapiens, Comparative Toxicogenomics Database, MeSH D061965

Matrix Metalloproteinase Inhibitors results in decreased phosphorylation of protein:
- MAPK1, MAPK3 (PMID 24816914)

Interactions in context:
- Matrix Metalloproteinase Inhibitors inhibits the reaction [IL1B protein results in increased expression of MMP1 mRNA] (PMID 19765281)
- Matrix Metalloproteinase Inhibitors inhibits the reaction [IL1B protein results in increased expression of MMP2 mRNA] (PMID 19765281)
- Matrix Metalloproteinase Inhibitors inhibits the reaction [IL1B protein results in increased expression of MMP3 mRNA] (PMID 19765281)
- Matrix Metalloproteinase Inhibitors inhibits the reaction [IL1B protein results in increased expression of MMP9 mRNA] (PMID 19765281)
- Matrix Metalloproteinase Inhibitors inhibits the reaction [IL1B protein results in increased secretion of MMP1 protein] (PMID 19765281)
- Matrix Metalloproteinase Inhibitors inhibits the reaction [IL1B protein results in increased secretion of MMP2 protein] (PMID 19765281)
- Matrix Metalloproteinase Inhibitors inhibits the reaction [IL1B protein results in increased secretion of MMP3 protein] (PMID 19765281)
- Matrix Metalloproteinase Inhibitors inhibits the reaction [IL1B protein results in increased secretion of MMP9 protein] (PMID 19765281)
- Matrix Metalloproteinase Inhibitors inhibits the reaction [IL1B protein results in increased secretion of PLA2G2A protein] (PMID 19765281)
- Matrix Metalloproteinase Inhibitors inhibits the reaction [sodium arsenite results in increased expression of MMP14 protein] (PMID 24816914)

Effects on cell and tissue processes:
- Matrix Metalloproteinase Inhibitors inhibits the reaction [Asbestos, Serpentine results in increased cell migration], in T-Lymphocytes, Cell Line, Transformed (PMID 33581214)
- Matrix Metalloproteinase Inhibitors inhibits the reaction [[Asbestos, Serpentine results in increased metabolism of FN1 protein] which results in increased cell migration], in T-Lymphocytes, Cell Line, Transformed (PMID 33581214)
